# Cefotiam Drug Metabolism Action Pathway (SMP0142691)

Organism: Homo sapiens
Category: Metabolite Pathway / Drug Action

## Compounds and other labels in the diagram
Cefotiam